Pathway: L-threonine biosynthesis
Organism: Gluconobacter oxydans (strain 621H) (Gluconobacter suboxydans)

Class: Amino-acid biosynthesis

Sub-pathway: L-threonine from L-aspartate
Step 4 of 5: Homoserine kinase, gene thrB (GOX0178), UniProt Q5FUH8, EC 2.7.1.39
  L-homoserine + ATP = O-phospho-L-homoserine + ADP + H(+) [RHEA:13985]
  Evidence for the pathway: by sequence model
